A biochemical reaction

[Equation]
Tetradecanoyl-CoA + Acetyl-CoA <=> CoA + 3-Oxopalmitoyl-CoA

[Compounds]
  CoA (C00010, C21H36N7O16P3S)
  Acetyl-CoA (C00024, C23H38N7O17P3S)
  Tetradecanoyl-CoA (C02593, C35H62N7O17P3S)
  3-Oxopalmitoyl-CoA (C05259, C37H64N7O18P3S)

[Substrate-product pairs]
  CoA / Tetradecanoyl-CoA (RC00004)
  Acetyl-CoA / 3-Oxopalmitoyl-CoA (RC00326)

[Pathways]
  Fatty acid elongation (map00062)
  Fatty acid degradation (map00071)
  Metabolic pathways (map01100)
  Fatty acid metabolism (map01212)

[Modules]
  Fatty acid elongation in mitochondria (M00085)
  beta-Oxidation (M00087)

Name of this reaction: myristoyl-CoA:acetylCoA C-myristoyltransferase
KEGG reaction R03991

[Enzymes]
  acetyl-CoA C-myristoyltransferase (EC 2.3.1.155)
  acetyl-CoA C-acyltransferase (EC 2.3.1.16)

[Orthologs]
  acetyl-CoA acyltransferase (fadA, fadI, K00632): E. coli fadI, fadA
  acetyl-CoA acyltransferase 2 (ACAA2, K07508): human ACAA2
  acetyl-CoA acyltransferase (HADHB, K07509): human HADHB
  acetyl-CoA acyltransferase 1 (ACAA1, POT1, K07513): human ACAA1; budding yeast POT1; Arabidopsis PKT4, PKT3, KAT5

[Cross-references]
  RHEA: 18164
